Caption: Metabolic pathway analysis of the black waxy rice wine fermentation process (F6p, fructose 6‐phosphate; G6p, glucose 6‐phosphate; glycerate‐3P, glycerate‐3 phosphate)
Paper: Study on the dynamic changes and formation pathways of metabolites during the fermentation of black waxy rice wine. Li Jiang, et al. Food Sci Nutr. 2020 May;8(5):2288-2298. PMC7215209, F7
Pathway figure: Metabolic pathway analysis of the black waxy rice wine fermentation process (F6p, fructose 6‐phosphate; G6p, glucose 6‐phosphate; glycerate‐3P, glycerate‐3 phosphate)
